ADP-L-glycero-beta-D-manno-heptose biosynthesis in Yersinia pestis bv. Antiqua (strain Angola)

Class: Nucleotide-sugar biosynthesis

Sub-pathway: ADP-L-glycero-beta-D-manno-heptose from D-glycero-beta-D-manno-heptose 7-phosphate
Step 1 of 4: Bifunctional protein HldE, gene hldE (YpAngola_A0292), UniProt A9R7D5, EC 2.7.1.167, 2.7.7.70
  D-glycero-beta-D-manno-heptose 7-phosphate + ATP = D-glycero-beta-D-manno-heptose 1,7-bisphosphate + ADP + H(+) [RHEA:27473]
  D-glycero-beta-D-manno-heptose 1-phosphate + ATP + H(+) = ADP-D-glycero-beta-D-manno-heptose + diphosphate [RHEA:27465]
  Function: Catalyzes the phosphorylation of D-glycero-D-manno-heptose 7-phosphate at the C-1 position to selectively form D-glycero-beta-D-manno-heptose-1,7-bisphosphate.
  Function: Catalyzes the ADP transfer from ATP to D-glycero-beta-D-manno-heptose 1-phosphate, yielding ADP-D-glycero-beta-D-manno-heptose.
  Evidence for the pathway: by sequence model
Step 3 of 4: Bifunctional protein HldE, gene hldE (YpAngola_A0292), UniProt A9R7D5, EC 2.7.1.167, 2.7.7.70
  D-glycero-beta-D-manno-heptose 7-phosphate + ATP = D-glycero-beta-D-manno-heptose 1,7-bisphosphate + ADP + H(+) [RHEA:27473]
  D-glycero-beta-D-manno-heptose 1-phosphate + ATP + H(+) = ADP-D-glycero-beta-D-manno-heptose + diphosphate [RHEA:27465]
  Function: Catalyzes the phosphorylation of D-glycero-D-manno-heptose 7-phosphate at the C-1 position to selectively form D-glycero-beta-D-manno-heptose-1,7-bisphosphate.
  Function: Catalyzes the ADP transfer from ATP to D-glycero-beta-D-manno-heptose 1-phosphate, yielding ADP-D-glycero-beta-D-manno-heptose.
  Evidence for the pathway: by sequence model
Step 4 of 4: ADP-L-glycero-D-manno-heptose-6-epimerase, gene hldD (YpAngola_A0064), UniProt A9R683, EC 5.1.3.20
  ADP-D-glycero-beta-D-manno-heptose = ADP-L-glycero-beta-D-manno-heptose [RHEA:17577]
  Cofactors: NADP(+)
  Function: Catalyzes the interconversion between ADP-D-glycero-beta-D-manno-heptose and ADP-L-glycero-beta-D-manno-heptose via an epimerization at carbon 6 of the heptose.
  Evidence for the pathway: by sequence model
